Compound: UDP-N-acetyl-D-galactosamine
KEGG compound C00203
Also called: UDP-N-acetyl-alpha-D-galactosamine

## Properties
  Formula: C17H27N3O17P2
  Exact mass: 607.0816
  Mol weight: 607.35

## Reactions
  UDP-N-acetyl-alpha-D-glucosamine <=> UDP-N-acetyl-D-galactosamine (R00418, EC 5.1.3.2, 5.1.3.7)
  UDP-N-acetyl-D-galactosamine <=> Glycolipid (R01537)
  UDP-N-acetyl-D-galactosamine + Polypeptide <=> UDP + N-Acetyl-alpha-D-galactosaminyl-polypeptide (R02183, EC 2.4.1.41)
  UDP-N-acetyl-D-galactosamine + Lactosylceramide <=> UDP + GA2 (R03490, EC 2.4.1.92)
  UDP-N-acetyl-D-galactosamine + Globoside <=> UDP + N-Acetyl-D-galactosaminyl-N-acetyl-D-galactosaminyl-1,3-D-galactosyl-1,4-D-galactosyl-1,4-D-glucosylceramide (R04182, EC 2.4.1.88)
  UDP-N-acetyl-D-galactosamine + alpha-L-Fucosyl-1,2-beta-D-galactoside <=> UDP + N-Acetyl-alpha-D-galactosaminyl-(1,3)-[alpha-L-fucosyl-(1,2)]-D-galactoside (R04423, EC 2.4.1.40)
  UDP-N-acetyl-D-galactosamine + GM3 <=> UDP + N-Acetyl-D-galactosaminyl-(N-acetylneuraminyl)-D-galactosyl-D-glucosylceramide (R04584, EC 2.4.1.92)
  UDP-N-acetyl-D-galactosamine + D-Glucuronyl-N-acetyl-1,3-beta-D-galactosaminylproteoglycan <=> UDP + N-Acetyl-beta-D-galactosaminyl-1,4-beta-D-glucuronyl-N-acetyl-1,3-beta-D-galactosaminylproteoglycan (R04603, EC 2.4.1.175)
  UDP-N-acetyl-D-galactosamine + GM3 <=> UDP + N-Acetyl-D-galactosaminyl-1,4-beta-N-acetylneuraminyl-2,3-alpha-D-galactosyl-1,4-beta-D-glucosylceramide (R04615, EC 2.4.1.-)
  1,3-beta-D-Galactosyl-N-acetyl-D-glucosaminyl-1,3-beta-D-galactosyl-1,4-D-glucosylceramide + UDP-N-acetyl-D-galactosamine <=> Ceramidepentasaccharide + UDP (R04645)
  Fuc-alpha1->2Gal-beta1->3GlcNAc-beta1->3Gal-beta1->4Glc-beta1-1'Cer + UDP-N-acetyl-D-galactosamine <=> Type A glycolipid + UDP (R05108)
  UDP-N-acetyl-D-galactosamine + GD3 <=> UDP + GD2 (R05109, EC 2.4.1.92)
  UDP-N-acetyl-D-galactosamine + alpha-D-Galactosyl-(1->4)-beta-D-galactosyl-(1->4)-beta-D-glucosyl-(1<->1)-ceramide <=> UDP + Globoside (R05631, EC 2.4.1.79)
  UDP-N-acetyl-D-galactosamine + 2 NAD+ + H2O <=> UDP-N-acetyl-D-galactosaminuronic acid + 2 NADH + 2 H+ (R06894, EC 1.1.1.-)
  UTP + N-Acetyl-alpha-D-galactosamine 1-phosphate <=> Diphosphate + UDP-N-acetyl-D-galactosamine (R10183, EC 2.7.7.83)
  UDP-N-acetyl-D-galactosamine + N,N'-Diacetyl-alpha-D-bacillosaminyldiphospho-tritrans,heptacis-undecaprenol <=> UDP + N-Acetyl-D-galactosaminyl-alpha-(1->3)-N,N'-diacetyl-alpha-D-bacillosaminyldiphospho-tritrans,heptacis-undecaprenol (R10188, EC 2.4.1.290)
  UDP-N-acetyl-D-galactosamine + N-Acetyl-alpha-D-galactosaminyl-diphospho-ditrans,octacis-undecaprenol <=> UDP + alpha-D-GalNAc-(1->3)-alpha-D-GalNAc-diphospho-ditrans,octacis-undecaprenol (R10435, EC 2.4.1.306)
  UDP-N-acetyl-D-galactosamine + di-trans,poly-cis-Undecaprenyl phosphate <=> UMP + N-Acetyl-alpha-D-galactosaminyl-diphospho-ditrans,octacis-undecaprenol (R10465, EC 2.7.8.40)
  3-O-[N-Acetyl-beta-D-glucosaminyl-(1->4)-alpha-D-mannosyl]-L-threonyl-[protein] + UDP-N-acetyl-D-galactosamine <=> 3-O-[N-Acetyl-beta-D-galactosaminyl-(1->3)-N-acetyl-beta-D-glucosaminyl-(1->4)-alpha-D-mannosyl]-L-threonyl-[protein] + UDP (R10620, EC 2.4.1.313)
  UDP-N-acetyl-D-galactosamine + Lactosylceramide sulfate <=> UDP + Gangliotriaosylceramide-II3 sulfate (R12962, EC 2.4.1.92)
  UDP-N-acetyl-D-galactosamine + alpha-N-Acetylneuraminyl-(2->3)-beta-D-galactosyl-(1->4)-beta-D-glucosyl-R <=> UDP + N-Acetyl-beta-D-galactosaminyl-(1->4)-[alpha-N-acetylneuraminyl-(2->3)]-beta-D-galactosyl-(1->4)-beta-D-glucosyl-R (R13540, EC 2.4.1.165)

## Pathways
  Amino sugar and nucleotide sugar metabolism (map00520)
  O-Antigen nucleotide sugar biosynthesis (map00541)
  Metabolic pathways (map01100)
  Biosynthesis of nucleotide sugars (map01250)

## Modules
  UDP-GalNAc biosynthesis, Fru-6P => UDP-GalNAc (M01002)
  UDP-GalNAcA biosynthesis, UDP-GlcNAc => UDP-GalNAcA (M01036)

## Classification
  Nucleotide sugars [br08020.html] > Monosaccharides vs nucleotides

## Comment
  Same as: G10611

## Cross-references
  PubChem: 3503
  ChEBI: 165842 67168
  PDB-CCD: UD2[PDBj]
  J-GLOBAL: J443.675J
